Type: synthetic organic

Targets:
-  (pIC50 9.3; plasmodium falciparum d6; [3H]-hypoxanthine incorporation; PMID 27701420)
-  (pIC50 9.5; plasmodium falciparum k1; [3H]-hypoxanthine incorporation; PMID 27701420)
-  (pIC50 9.4; plasmodium falciparum nf54; [3H]-hypoxanthine incorporation; PMID 27701420)
-  (pIC50 9.5; plasmodium falciparum 7g8; [3H]-hypoxanthine incorporation; PMID 27701420)
-  (pIC50 9.5; plasmodium falciparum v1/s; [3H]-hypoxanthine incorporation; PMID 27701420)
-  (pIC50 9.0; plasmodium falciparum tm90c2a; [3H]-hypoxanthine incorporation; PMID 27701420)
-  (pIC50 9.7; plasmodium falciparum w2; [3H]-hypoxanthine incorporation; PMID 27701420)
-  (pIC50 8.2; plasmodium falciparum nf54; male gamete formation from the gametocyte stage; PMID 27701420)
-  (pIC50 7.5; plasmodium falciparum; Indirect mode: dose-dependent inhibition of oocyst development in the mosquito was observed. Direct mode: no activity at concentrations up to 1 μM; PMID 27701420)

Ligand: ACT-451840